Category: Bardet-Biedl syndrome 1 (disorder)
Organism: Homo sapiens
Source: DisGeNet, disease

Members (8):
ARL6, BBS1, BBS4, CCDC28B, KIF7, MKKS, SDCCAG8, TMEM67